Mechanism of POU2F2 regulates glycolytic reprogramming and GBM progression
POU2F2 regulates glycolytic reprogramming and glioblastoma progression via PDPK1-dependent activation of PI3K/AKT/mTOR pathway. Rui Yang, et al. Cell Death Dis. 2021 May;12(5):433. PMC8087798, F8

POU2F2 directly promoted the transcription of PDPK1, and then PDPK1 interacted with AKT and activated PI3K/AKT/mTOR pathway to increase the expression of GLUT1, HK2, and PKM2, leaded metabolic shift towards aerobic glycolysis and promoted GBM progression.

Possible Homo sapiens genes, matched automatically to the figure's text: PDPK1, POU2F2, MTOR, HK2
Possible Mus musculus genes, matched automatically to the figure's text: Pdpk1, Pou2f2, Mtor, Hk2
